# Seizures, Auditory
Organism: Homo sapiens
Source: DisGeNet, disease

Members (99):
- ABAT, ABCC2, ACAT1, ACHE, ADORA2A, ADRA1B, AGT, ALAD, ALPL, APEX1, APOE, ATP7A, BCHE, BDNF, CAT, CCK, CDKL5, CHAT, CHRM1, CHRNA3, CHRNA4, CHRNA5, CHRNA7, CHRNB4, CLU, CNNM2, CNR1, CRH, CYP11A1, DRD1, DRD2, DRD3, FAAH, FGF2, FOS, FOXG1, GABRA5, GAD2, GAMT, GHRL, GNB3, GRIK1, HCN1, HTR1A, HTR1B, IDH2, IFNB1, IL1B, IL6, IMPA1
- INS, KCNA2, KCNJ11, KCNQ2, LEP, LETM1, MECP2, MIB1, MPDZ, MT3, NGF, NGFR, NOS1, NOS2, NPY, NRP2, OPRK1, OPRM1, OXT, PAM, PDYN, PIGM, PLPPR1, PNKP, POLG, POMC, PRKCD, PTGS2, PVALB, RBFOX1, REST, SIGMAR1, SLC12A5, SLC17A7, SLC1A1, SLC2A1, SLC30A1, SLC6A1, SLC6A2, SLC8A1, SLC8A3, SOD2, SST, SSTR2, SYN2, TCF4, TRH, TSC1, TSC2